Curated chemical-gene interactions, Comparative Toxicogenomics Database
Organism: Rattus norvegicus

Interactions in context:
- the compound inhibits the reaction [Paraoxon results in decreased activity of ACHE protein] (PMID 23220589)

Compound: 1,4-bis(2-hydroxyiminomethylpyridinium)butane (MeSH C489959)
